# TIMP2 (TIMP metallopeptidase inhibitor 2)

Organism: Homo sapiens
Source: PhosphoSitePlus regulatory sites

Modified sites with a known effect (1):
- Y90 phosphorylation: EKDIEFIyTAPSSAV | domain TIMP | function: molecular association, regulation | protein binding: MMP2 (induced) | PMID 30227959

Protein type: Cell development/differentiation; Extracellular matrix; Inhibitor; Motility/polarity/chemotaxis; Secreted; Secreted, signal peptide
UniProt: P16035
